MNXR112400: 4-(gamma-L-glutamylamino)-(S)-2-hydroxybutanoyl-[acp]:ribostamycin 4-(gamma-L-glutamylamino)-(S)-2-hydroxybutanoate transferase

Reaction: gamma-L-glutamyl-butirosin B (MNXM11634) + Acyl-carrier protein (MNXM740694) = gamma-L-Glutamyl-4-amino-2-hydroxybutyryl-[acp] (MNXM727087) + ribostamycin (MNXM89227)
Not balanced or not checked.
Compounds:
- gamma-L-glutamyl-butirosin B (MNXM11634; chebi:65086), C26H51N6O15, charge 3, SMILES [NH3+]C[C@H]1O[C@H](O[C@H]2[C@H](O[C@@H]3O[C@H](CO)[C@@H](O)[C@H]3O)[C@@H](O)[C@H](NC(=O)[C@@H](O)CCNC(=O)CC[C@H]([NH3+])C(=O)[O-])C[C@@H]2[NH3+])[C@H]([NH3+])[C@@H](O)[C@@H]1O
- Acyl-carrier protein (MNXM740694; keggC:C00229), H4S*, charge 0, SMILES [H]S[*]([H])([H])[H]
- gamma-L-Glutamyl-4-amino-2-hydroxybutyryl-[acp] (MNXM727087; chebi:81454), C9H15N2O5S*, charge 0, SMILES [*]SC(=O)[C@@H](O)CCNC(=O)CC[C@H](N)C(=O)O
- ribostamycin (MNXM89227; chebi:65028), C17H38N4O10, charge 4, SMILES [NH3+]C[C@H]1O[C@H](O[C@H]2[C@H](O[C@@H]3O[C@H](CO)[C@@H](O)[C@H]3O)[C@@H](O)[C@H]([NH3+])C[C@@H]2[NH3+])[C@H]([NH3+])[C@@H](O)[C@@H]1O
EC numbers: 2.3.2.19 (ribostamycin 4-(gamma-L-glutamylamino)-(S)-2-hydroxybutanoate transferase)

The same reaction in each source database:
- KEGG R08909 (4-(gamma-L-glutamylamino)-(S)-2-hydroxybutanoyl-[acp]:ribostamycin 4-(gamma-L-glutamylamino)-(S)-2-hydroxybutanoate transferase): 4-(gamma-L-Glutamylamino)-(2S)-2-hydroxybutanoyl-[acp] + Ribostamycin <=> Acyl-carrier protein + gamma-L-Glutamyl-butirosin B
